ZDB-PUB-191024-6 enabled by smyd1b Drer
Organism: Danio rerio
Type: Gene Ontology causal activity model
Gene products: smyd1b, unc45b

Activities:
1. activity of smyd1b [mutant phenotype: PMID 31644553]
   is causally upstream of or within striated muscle cell development [mutant phenotype: PMID 31644553]
2. activity of unc45b [mutant phenotype: PMID 31644553]
   is causally upstream of or within striated muscle cell development [mutant phenotype: PMID 31644553]